# SGK family
Class: enzyme

Members:
- serum/glucocorticoid regulated kinase 1: SGK1 (serum/glucocorticoid regulated kinase 1)
- serum/glucocorticoid regulated kinase 2: SGK2 (serum/glucocorticoid regulated kinase 2)
- serum/glucocorticoid regulated kinase family member 3: SGK3 (serum/glucocorticoid regulated kinase family member 3)